One subsystem of OptFlux repository model iAL1006, a genome-scale metabolic model of an organism that the file does not name: 25 reactions and 36 genes.

reaction | equation | compartment | EC | gene rule | PMID
acetyl-CoA:L-serine O-acetyltransferase | L-serine_C3H7NO3 + acetyl-CoA_C23H38N7O17P3S => O-acetyl-L-serine_C5H9NO4 + coenzyme A_C21H36N7O16P3S | cytosol | 2.3.1.30 | Pc22g16570 | -
O3-acetyl-L-serine:hydrogen-sulfide | H2S_H2S + O-acetyl-L-serine_C5H9NO4 => L-cysteine_C3H7NO2S + acetate_C2H4O2 | cytosol | 2.5.1.47 | Pc13g05990 | -
sulfhydryl oxidase (Sox) | O2_O2 + 2 L-cysteine_C3H7NO2S => L-cystine_C6H12N2O4S2 + H2O2_H2O2 | cytosol | 1.8.3.3 | Pc12g03690 or Pc22g22810 | -
O-succinyl-L-homoserine succinate-lyase (adding cysteine) | O-succinyl-L-homoserine_C8H13NO6 + L-cysteine_C3H7NO2S => succinate_C4H6O4 + L-cystathionine_C7H14N2O4S | cytosol | 2.5.1.48 | Pc20g08350 | -
L-cystathionine L-homocysteine-lyase (deaminating; pyruvate-forming) | H2O_H2O + L-cystathionine_C7H14N2O4S => pyruvate_C3H4O3 + L-homocysteine_C4H9NO2S + NH3_H3N | cytosol | 4.4.1.8 | Pc13g06020 | -
5-methyltetrahydropteroyltri-L-glutamate:L-homocysteine S-methyltransferase | 5-methyltetrahydropteroyltri-L-glutamate_C30H39N9O12 + L-homocysteine_C4H9NO2S => L-methionine_C5H11NO2S + tetrahydropteroyltri-L-glutamate_C29H37N9O12 | cytosol | 2.1.1.14 | Pc18g00310 or Pc22g18630 | -
ATP:L-methionine S-adenosyltransferase | H2O_H2O + L-methionine_C5H11NO2S + ATP_C10H16N5O13P3 => phosphate_H3O4P + diphosphate_H4O7P2 + S-adenosyl-L-methionine_C15H22N6O5S | cytosol | 2.5.1.6 | Pc21g14980 and Pc16g04380 | -
S-methyl-5'-thioadenosine:phosphate-S-methyl-5-thio-alpha-D-ribosyl-transferase | phosphate_H3O4P + 5'-S-methyl-5'-thioadenosine_C11H15N5O3S <=> S-methyl-5-thio-D-ribose 1-phosphate_C6H13O7PS + adenine_C5H5N5 | cytosol | 2.4.2.28 | Pc12g08930 | -
S-methyl-5-thio-D-ribulose-1-phosphate hydro-lyase | S-methyl-5-thio-D-ribose 1-phosphate_C6H13O7PS => H2O_H2O + 5-(methylsulfanyl)-2,3-dioxopentyl phosphate_C6H11O6PS | cytosol | 4.2.1.109 | Pc22g02780 | -
S-adenosyl-L-homocysteine hydrolase | H2O_H2O + S-adenosyl-L-homocysteine_C14H20N6O5S => L-homocysteine_C4H9NO2S + adenosine_C10H13N5O4 | cytosol | 3.3.1.1 | Pc16g05080 | -
5-methyltetrahydrofolate:L-homocysteine S-methyltransferase | L-homocysteine_C4H9NO2S + 5-methyltetrahydrofolate_C20H25N7O6 => tetrahydrofolate_C19H23N7O6 + L-methionine_C5H11NO2S | cytosol | 2.1.1.13 | Pc18g00310 or Pc22g18630 | -
S-adenosyl-L-methionine:L-homocysteine S-methyltransferase | L-homocysteine_C4H9NO2S + S-adenosyl-L-methionine_C15H22N6O5S => L-methionine_C5H11NO2S + S-adenosyl-L-homocysteine_C14H20N6O5S | cytosol | 2.1.1.10 | Pc22g15090 | -
O-succinyl-L-homoserine succinate-lyase (deaminating; 2-oxobutanoate-forming) | H2O_H2O + O-succinyl-L-homoserine_C8H13NO6 => NH3_H3N + succinate_C4H6O4 + 2-oxobutanoate_C4H6O3 | cytosol | 2.5.1.48 | Pc20g08350 | -
L-cystathionine cysteine-lyase (deaminating; 2-oxobutanoate-forming) | H2O_H2O + L-cystathionine_C7H14N2O4S => NH3_H3N + L-cysteine_C3H7NO2S + 2-oxobutanoate_C4H6O3 | cytosol | 4.4.1.1 | (Pc21g13430 or Pc21g05430) or Pc16g12440 | -
O-acetyl-L-homoserine succinate-lyase (adding cysteine) | L-cysteine_C3H7NO2S + O-acetyl-L-homoserine_C6H11NO4 => L-cystathionine_C7H14N2O4S + acetate_C2H4O2 | cytosol | 2.5.1.48 | Pc20g08350 | -
L-cysteine:oxygen oxidoreductase | O2_O2 + L-cysteine_C3H7NO2S => 3-sulfino-L-alanine_C3H7NO4S | cytosol | 1.13.11.20 | Pc18g02180 or Pc21g04760 | -
sulfhydryl oxidase | O2_O2 + 4 L-cysteine_C3H7NO2S => 2 H2O_H2O + 2 L-cystine_C6H12N2O4S2 | cytosol | 1.8.3.2 | Pc21g09160 | -
5-(methylthio)-2,3-dioxopentyl-phosphate phosphohydrolase (isomerizing) | H2O_H2O + 5-(methylsulfanyl)-2,3-dioxopentyl phosphate_C6H11O6PS => 1,2-dihydroxy-5-(methylthio)pent-1-en-3-one_C6H10O3S + phosphate_H3O4P | cytosol | 3.1.3.77 | - | -
1,2-dihydroxy-5-(methylthio)pent-1-en-3-one:oxygen oxidoreductase (formate-forming) | 1,2-dihydroxy-5-(methylthio)pent-1-en-3-one_C6H10O3S + O2_O2 => 4-methylthio-2-oxobutanoate_C5H8O3S + formate_CH2O2 | cytosol | 1.13.11.54 | Pc20g12170 | -
aromatic-amino-acid transaminase | 4-methylthio-2-oxobutanoate_C5H8O3S + L-glutamate_C5H9NO4 => L-methionine_C5H11NO2S + 2-oxoglutarate_C5H6O5 | cytosol | 2.6.1.57 | Pc12g11860 or Pc22g05940 | -
aldehyde dehydrogenase (NAD+) | H2O_H2O + propanal_C3H6O + NAD(+)_C21H27N7O14P2 <=> propionate_C3H6O2 + NADH_C21H29N7O14P2 | cytosol | 1.2.1.3 | (((((Pc06g00180 or Pc12g13660) or Pc14g01040) or Pc14g01080) or Pc16g05830) or Pc20g02350) or Pc21g22810 | -
acetyl-CoA:L-homoserine O-acetyltransferase | L-homoserine_C4H9NO3 + acetyl-CoA_C23H38N7O17P3S <=> coenzyme A_C21H36N7O16P3S + O-acetyl-L-homoserine_C6H11NO4 | cytosol | 2.3.1.31 | (Pc06g01250 or Pc22g16570) or Pc21g18210 | -
O-acetyl-L-homoserine:hydrogen sulfide S-(3-amino-3-carboxypropyl)transferase | H2S_H2S + O-acetyl-L-homoserine_C6H11NO4 => L-homocysteine_C4H9NO2S + acetate_C2H4O2 | cytosol | 2.5.1.49 | Pc23g00630 or Pc12g05420 | -
O3-acetyl-L-serine:hydrogen-sulfide | O-acetyl-L-serine_C5H9NO4 + H2S_H2S => L-cysteine_C3H7NO2S + acetate_C2H4O2 | mitochondria | 2.5.1.47 | Pc20g10940 or Pc21g14890 | -
O-succinyl-L-homoserine succinate-lyase (adding hydrogen sulfide) | H2S_H2S + O-succinyl-L-homoserine_C8H13NO6 => L-homocysteine_C4H9NO2S + succinate_C4H6O4 | cytosol | 2.5.1.48 | Pc20g08350 | -

Genes: Pc16g05080, Pc18g00310, Pc22g18630, Pc22g15090, Pc21g14980, Pc16g04380, Pc12g03690, Pc22g22810, Pc13g05990, Pc13g06020, Pc22g16570, Pc20g10940, Pc21g14890, Pc06g01250, Pc21g18210, Pc20g08350, Pc23g00630, Pc12g05420, Pc21g13430, Pc21g05430, Pc16g12440, Pc12g08930, Pc22g02780, Pc12g11860, Pc22g05940, Pc20g12170, Pc18g02180, Pc21g04760, Pc21g09160, Pc06g00180, Pc12g13660, Pc14g01040, Pc14g01080, Pc16g05830, Pc20g02350, Pc21g22810

Subsystem: Cysteine and methionine metabolism